# Sucrose 6'-phosphate
KEGG compound C02591
Also called: Sucrose 6F-phosphate

[Properties]
- Formula: C12H23O14P
- Exact mass: 422.0825
- Mol weight: 422.28

[Reactions]
- UDP-glucose + D-Fructose 6-phosphate <=> UDP + Sucrose 6'-phosphate (R00766, EC 2.4.1.14)
- Sucrose 6'-phosphate + H2O <=> Sucrose + Orthophosphate (R00805, EC 3.1.3.24)
- Sucrose 6'-phosphate + Orthophosphate <=> D-Glucose 1-phosphate + beta-D-Fructose 6-phosphate (R10987, EC 2.4.1.329)

[Pathways]
- Starch and sucrose metabolism (map00500)
- Metabolic pathways (map01100)
- Biosynthesis of secondary metabolites (map01110)

[Comment]
- Same as: G10508

[Cross-references]
- PubChem: 5583
- ChEBI: 16308
- PDB-CCD: SUP[PDBj]
- J-GLOBAL: J1.723.920A
